Heme D (cpd15607) in ModelSEED biochemistry

formula C34H32FeN4O6, charge 0, mass 708.0; SMILES C=CC1=C(C)C2=Cc3c(C=C)c(C)c4[n]3[Fe]35[n]6c(c(C)c(CCC(=O)[O-])c6=CC6=[N+]3C(=C4)[C@](C)(O)[C@@]6(O)CCC(=O)[O-])=CC1=[N+]25; InChIKey NRYJNPDILSVLOL-CDMSENMOSA-L

Synonyms: cis heme d; HEME_D

MetaCyc CPD-23429, HEME_D

Formed in:
- 3 O2 + Heme <=> 2 H+ + Heme D (rxn10002)
- H2O2 + Heme-b <=> Heme D (rxn44695)
Consumed in:
- 2 H+ + Heme D => 2 H2O + Heme (rxn12824)
- Heme D => H2O2 + Heme (rxn24592)